DNAJA4 protein (gene DNAJA4, UniProt A7E312, BMDBP02373)

Organism: Bos taurus
Type: enzyme
General function: Posttranslational modification, protein turnover, chaperones

Associated metabolites:
Zinc